Reaction: 1,2-Diacyl-sn-glycerol(14:0/16:1(9Z)) (MNXM1091499) + UDP-alpha-D-galactose (MNXM1104754) = 1,2-Diacyl-3-O-galactosyl-sn-glycerol(14:0/16:1(9Z)) (MNXM1093363) + UDP (MNXM1102128)
Not balanced or not checked.
Compounds:
- 1,2-Diacyl-sn-glycerol(14:0/16:1(9Z)) (MNXM1091499; biggM:12dgr1401619Z)
- UDP-alpha-D-galactose (MNXM1104754; chebi:66914), C15H22N2O17P2, charge -2, SMILES O=C1C=CN([C@@H]2O[C@H](COP(=O)([O-])OP(=O)([O-])O[C@H]3O[C@H](CO)[C@H](O)[C@H](O)[C@H]3O)[C@@H](O)[C@H]2O)C(=O)N1
- 1,2-Diacyl-3-O-galactosyl-sn-glycerol(14:0/16:1(9Z)) (MNXM1093363; biggM:mgdg1401619Z)
- UDP (MNXM1102128; chebi:58223), C9H11N2O12P2, charge -3, SMILES O=C1C=CN([C@@H]2O[C@H](COP(=O)([O-])OP(=O)([O-])[O-])[C@@H](O)[C@H]2O)C(=O)N1

The same reaction in each source database:
- BiGG: H+ + UDP C9H11N2O12P2 + 1,2-Diacyl-3-O-galactosyl-sn-glycerol(14:0/16:1(9Z)) = UDPgalactose + 1,2-Diacyl-sn-glycerol(14:0/16:1(9Z))

Names: Monogalactosyldiacylglycerol synthase(14:0/16:1(9Z))

Source identifiers: BiGG MGDGS_MYRS_HDE_h
MetaNetX MNXR159667
